Pathway: protein lipoylation via endogenous pathway
Organism: Thermosynechococcus vestitus (strain NIES-2133 / IAM M-273 / BP-1)

Class: Protein modification

Sub-pathway: protein N(6)-(lipoyl)lysine from octanoyl-[acyl-carrier-protein]
Step 1 of 2: Octanoyltransferase, gene lipB (tll0832), UniProt Q8DKM7, EC 2.3.1.181
  octanoyl-[ACP] + L-lysyl-[protein] = N(6)-octanoyl-L-lysyl-[protein] + holo-[ACP] + H(+) [RHEA:17665]
  Location: Cytoplasm
  Function: Catalyzes the transfer of endogenously produced octanoic acid from octanoyl-acyl-carrier-protein onto the lipoyl domains of lipoate-dependent enzymes. Lipoyl-ACP can also act as a substrate although octanoyl-ACP is likely to be the physiological substrate.
  Evidence for the pathway: by sequence model
Step 2 of 2: Lipoyl synthase 1, gene lipA1 (tlr0613), UniProt Q8DL83, EC 2.8.1.8
  [[Fe-S] cluster scaffold protein carrying a second [4Fe-4S](2+) cluster] + N(6)-octanoyl-L-lysyl-[protein] + 2 oxidized [2Fe-2S]-[ferredoxin] + 2 S-adenosyl-L-methionine + 4 H(+) = [[Fe-S] cluster scaffold protein] + N(6)-[(R)-dihydrolipoyl]-L-lysyl-[protein] + 4 Fe(3+) + 2 hydrogen sulfide + 2 5'-deoxyadenosine + 2 L-methionine + 2 reduced [2Fe-2S]-[ferredoxin] [RHEA:16585]
  Cofactors: [4Fe-4S] cluster
  Location: Cytoplasm
  Evidence for the pathway: by sequence model
Step 2 of 2: Lipoyl synthase 2, gene lipA2 (tll0574), UniProt Q8DLC2, EC 2.8.1.8
  [[Fe-S] cluster scaffold protein carrying a second [4Fe-4S](2+) cluster] + N(6)-octanoyl-L-lysyl-[protein] + 2 oxidized [2Fe-2S]-[ferredoxin] + 2 S-adenosyl-L-methionine + 4 H(+) = [[Fe-S] cluster scaffold protein] + N(6)-[(R)-dihydrolipoyl]-L-lysyl-[protein] + 4 Fe(3+) + 2 hydrogen sulfide + 2 5'-deoxyadenosine + 2 L-methionine + 2 reduced [2Fe-2S]-[ferredoxin] [RHEA:16585]
  Cofactors: [4Fe-4S] cluster
  Location: Cytoplasm
  Function: Catalyzes the radical-mediated insertion of two sulfur atoms into the C-6 and C-8 positions of the octanoyl moiety bound to the lipoyl domains of lipoate-dependent enzymes, thereby converting the octanoylated domains into lipoylated derivatives.
  Evidence for the pathway: by sequence model
